Pathway figure: Cellular responses to a DSB in S
Paper: Saccharomyces cerevisiae as a Model to Study Replicative Senescence Triggered by Telomere Shortening. M. Teresa Teixeira. Front Oncol. 2013;3:101. PMC3636481, F3
Automatic matches of the figure's words to Homo sapiens gene names (unchecked): RAD52, RAD51

Caption: Cellular responses to a DSB in S. cerevisiae. A DSB is rapidly recognized by MRX that recruits Tel1. In G1 phase of the cell cycle, the DSB is repaired mainly by NHEJ (not represented). In S/G2 phases of the cell cycle, the DSB is processed for repair by HR. The 5′–3′ resection is achieved by the concerted action of nucleases and helicases including Sae2, Sgs1, Dna2, and Exo1. The resulting ssDNA is then coated by RPA. In yeast, Rad52 then catalyzes the displacement of RPA by Rad51. The resulting Rad51 filament can then initiate homology search and strand invasion and prime DNA synthesis. Resolution of DNA structure is then required to conclude the gene conversion. The DNA checkpoint pathway starts by Tel1 recruitment, which modifies nearby nucleosomes (not represented) to form a first platform to recruit additional checkpoint components. The RPA-coated ssDNA forms a second platform that recruits Ddc2-Mec1, Dpb11, and the 9-1-1 checkpoint clamp (Ddc1-Rad17-Mec3), assisted by the checkpoint clamp loader (Rad24-Rfc2-5, not represented). Rad9 is then recruited and activated. Collectively, this edifice contributes to the efficient activation of Rad53 and Chk1 that will phosphorylate downstream targets.
